Ortholog: F-box and leucine-rich repeat protein 3
KEGG ortholog K10269
Symbol: FBXL3

[Pathways]
Circadian rhythm (map04710)

[Diseases]
Intellectual developmental disorder with short stature (H02346)

[Functional classification]
KEGG Orthology (KO) > Brite Hierarchies > Protein families: genetic information processing > Ubiquitin system
Ubiquitin system > Ubiquitin ligases (E3) > Multi subunit type E3 > SCF complex > Target recognizing subunit (F-box)

[Genes in model organisms]
Homo sapiens (human): FBXL3
Mus musculus (house mouse): Fbxl3
Rattus norvegicus (rat): Fbxl3
Danio rerio (zebrafish): fbxl3a

[References]
Busino L et al. SCFFbxl3 controls the oscillation of the circadian clock by directing the degradation of cryptochrome proteins. Science 316:900-4 (2007) doi:10.1126/science.1141194
